TNF Signals through TNFR1 and TNFR2 receptors (A) but abnormalities in this signaling pathway in autoimmunity (B) can favor a pathway of selective apoptosis due to a variety of protein signaling defects
TNF Receptor 2 and Disease: Autoimmunity and Regenerative Medicine. Denise L. Faustman, et al. Front Immunol. 2013;4:478. PMC3870411, Figure 1

TNF Signals through TNFR1 and TNFR2 receptors (A) but abnormalities in this signaling pathway in autoimmunity (B) can favor a pathway of selective apoptosis due to a variety of protein signaling defects.

Automatic matches of the figure's words to Homo sapiens gene names (unchecked): TNF, TRADD, FADD, TRAF2
